MNXR201215: reaction in the MetaNetX namespace

Reaction: putrescine + acrolein = N-(4-aminobutyl)-3-aminopropanal
Mass and charge balanced.

The same reaction in each source database:
- Rhea 69140: N-(4-aminobutyl)-3-aminopropanal = acrolein + putrescine
